RBBP8
Type: protein
Organism: Homo sapiens
Identifier: Q99708
Protein name: DNA endonuclease RBBP8

Curated causal relations that act on it:
- PAN2 (PAN2-PAN3 deadenylation complex catalytic subunit PAN2) up-regulates the activity of RBBP8 by deubiquitination.
  Evidence (PMID 33097710; Homo sapiens, HEK-293 cell): Here, we identify that USP52 directly interacts with and deubiquitinates CtIP, thereby promoting DNA end resection and HR. Mechanistically, USP52 removes the ubiquitination of CtIP to facilitate the phosphorylation and activation of CtIP at Thr-847. In addition, USP52 is phosphorylated by ATM at Ser-1003 after DNA damage, which enhances the catalytic activity of USP52.
- ATR (Serine/threonine-protein kinase ATR) up-regulates RBBP8 by phosphorylation at Thr859 (WEVGFPStQTCMERG).
  Evidence (PMID 23273981; Homo sapiens): Characterization of this site using phospho-specific antibodies and mutational analysis reveals that it is phosphorylated by atr and is required for binding of ctip to chromatin and subsequent processive resection.
- CDK2 (Cyclin-dependent kinase 2) up-regulates RBBP8 by phosphorylation at Thr847 (FRYIPPNtPENFWEV).
  Evidence (PMID 19202191; Homo sapiens): Collectively, these findings thereby provided strong support for ctip thr-847 indeed being a cdk target. it is established that both cdk-dependent and checkpoint-dependent phosphorylations are required for activation of sae2/ctip in vivo
- CyclinA2/CDK2 (complex: CCNA2, CDK2) up-regulates the activity of RBBP8 by phosphorylation at Ser327 (ELPTRVSsPVFGATS).
  Evidence (PMID 15485915; Homo sapiens, HeLa cell): Ser327 site is a Ser-Pro site, a preferred phosphorylation site by cyclin-dependent kinases Unlike wild-type CtIP, the S327A mutant did not bind to BRCA1 BRCT domains in vitro (Fig. (Fig.1C)1C) and failed to associate with BRCA1 in vivo (Fig. (Fig.1D),1D), suggesting that residue Ser327 of CtIP is critical for the CtIP-BRCA1 interaction.
- PKM (Pyruvate kinase PKM) up-regulates the activity of RBBP8 by phosphorylation at Thr126 (ELMNERNtLQEENKK).
  Evidence (PMID 30297868; Homo sapiens, U-87MG cell): Here, we uncover an unexpected mechanism through which pyruvate kinase M2 (PKM2), the highly expressed PK isoform in cancer cells and a master regulator of cancer metabolic reprogramming, integrates with the DDR to directly promote DNA double-strand break (DSB) repair. In response to ionizing radiation and oxidative stress, ATM phosphorylates PKM2 at T328 resulting in its nuclear accumulation.
- PLK1 (Serine/threonine-protein kinase PLK1) up-regulates the activity of RBBP8 by phosphorylation.
  Evidence (PMID 30202980; Homo sapiens): PLK1 targets CtIP to promote microhomology mediated end joining. We further showed that the DSB repair factor CtIP is jointly phosphorylated by CDK1 and Aurora A and PLK1.
- BRCA1 (Breast cancer type 1 susceptibility protein) up-regulates RBBP8 by ubiquitination.
  Evidence (PMID 16818604; Homo sapiens): In conclusion, our data show that ctip is a physiological substrate of the brca1 e3 ligase. Brca1 recruits ctip through its c-terminal brct domains and promotes ctip ubiquitination through its n-terminal ring domain. The ubiquitinated ctip is not targeted for degradation. Instead, ubiquitinated ctip binds to chromatin following dna damage and is likely to be involved in dna damage checkpoint control.
- KLHL15 (Kelch-like protein 15) destabilizes RBBP8 by binding.
  Evidence (PMID 27561354; Homo sapiens, U2-OS cell): Here, we identify the Cullin3 E3 ligase substrate adaptor Kelch-like protein 15 (KLHL15) as a new interaction partner of CtIP and show that KLHL15 promotes CtIP protein turnover via the ubiquitin-proteasome pathway.
- ATM (Serine-protein kinase ATM) down-regulates RBBP8 by phosphorylation at Ser664 (IDPGADLsQYKMDVT), Ser745 (SCLADSFsQAADEEE).
  Evidence (PMID 10910365; Homo sapiens, breast cancer cell): Atm phosphorylates ctip at serine residues 664 and 745 our study suggests another dna damage-response pathway in which the signal is transmitted through phosphorylation of ctip by atm, leading to dissociation of the ctip_ctbp repressor complex from brca1, which in turn, activate transcription of gadd45
- Cullin 3-RBX1-Skp1 (complex: RBX1, SKP1, CUL3) destabilizes RBBP8 by polyubiquitination.
  Evidence (PMID 27561354; Homo sapiens, U2-OS cell): Here, we identify the Cullin3 E3 ligase substrate adaptor Kelch-like protein 15 (KLHL15) as a new interaction partner of CtIP and show that KLHL15 promotes CtIP protein turnover via the ubiquitin-proteasome pathway.